Possible Homo sapiens genes, matched automatically to the figure's text: TH, CHAT, CD4, JAK2

Caption: Activation of CAP by electrical cervical nerve stimulation and splenic ultrasound stimulation to combat inflammation. During this process, the sympathetic splenic nerves release NE, which binds to β2AdrRs on choline acetyltransferase (ChAT)-expressing CD4+ T cells. These T cells subsequently secrete Ach, which activates α7nAChRs on Mφs. The α7nAChR signaling pathway inhibits the release of pro-inflammatory cytokines, thereby reducing inflammation
Paper: Targeted spleen modulation: a novel strategy for next-generation disease immunotherapy. Wei Dong, et al. Theranostics. 2025;15(10). PMC11984396, F8
Pathway figure: Activation of CAP by electrical cervical nerve stimulation and splenic ultrasound stimulation to combat inflammation
